PMID-25130899-KRC Tmem163
Organism: Homo sapiens, Mus musculus
Type: Gene Ontology causal activity model

Activities:
1. protein binding, enabled by MCOLN1 [PMID 25130899]
   occurs in: cerebral subcortex [PMID 25130899]
2. protein binding, enabled by TMEM163 [PMID 25130899]
   occurs in: cerebral cortex [PMID 25130899]
3. activity of Tmem163 [PMID 25130899]
   occurs in: intracellular vesicle [PMID 25130899]
4. activity of Mcoln1 [PMID 25130899]
   occurs in: intracellular vesicle [PMID 25130899]
5. activity of Tmem163 [PMID 25130899]
   occurs in: plasma membrane [PMID 25130899]
6. activity of TMEM163 [PMID 25130899]
   occurs in: plasma membrane [PMID 25130899]
7. activity of TMEM163 [PMID 25130899]
   occurs in: late endosome [PMID 25130899]
8. activity of TMEM163 [PMID 25130899]
   occurs in: lysosome [PMID 25130899]
9. activity of TMEM163 [PMID 25130899]
   part of: intracellular zinc ion homeostasis [PMID 25130899]
10. activity of MCOLN1 [PMID 25130899]
   part of: intracellular zinc ion homeostasis [PMID 25130899]
11. activity of MCOLN1 [PMID 25130899]
   occurs in: intracellular vesicle [PMID 25130899]
12. activity of TMEM163 [PMID 25130899]
   occurs in: intracellular vesicle [PMID 25130899]
13. protein binding, enabled by Mcoln1 [PMID 25130899]
14. protein binding, enabled by Tmem163 [PMID 25130899]
15. protein binding, enabled by TMEM176A [PMID 25130899]
16. protein binding, enabled by MCOLN2 [PMID 25130899]

Gene products: MCOLN1, MCOLN2, Mcoln1, TMEM163, TMEM176A, Tmem163